S-adenosylmethioninamine biosynthesis in Citrobacter koseri (strain ATCC BAA-895 / CDC 4225-83 / SGSC4696)

Class: Amine and polyamine biosynthesis

Sub-pathway: S-adenosylmethioninamine from S-adenosyl-L-methionine
Step 1 of 1: S-adenosylmethionine decarboxylase proenzyme, gene speD (CKO_03248), UniProt A8ALG9, EC 4.1.1.50
  S-adenosyl-L-methionine + H(+) = S-adenosyl 3-(methylsulfanyl)propylamine + CO2 [RHEA:15981]
  Cofactors: pyruvate
  Evidence for the pathway: by sequence model
